References for The Acetogenic Electron Transfer Chain (A-ETC) Family (TC 5.B.16)

Kremp, F., J. Roth, and V. Müller. (2022). A Third Way of Energy Conservation in Acetogenic Bacteria. Microbiol Spectr 10: e0138522.